[D-Tyr6,(R)-APA11,Phe13,Nle14]bombesin-(6-14)
Type: peptide

Targets:
- BB3 receptor [BRS3] (agonist, full agonist; pKi 8.4; human; PMID 11112777)
- BB3 receptor [BRS3] (agonist, full agonist; pIC50 7.5-8.4; human; PMID 20438784, 18006692)